Kinetic measurements of one enzymatic reaction
Enterococcus faecalis: Acyltransferases (EC 2.3.1), aacA-aphD (P0A0C2). Source: Prodigious substrate specificity of AAC(6')-APH(2''), an aminoglycoside antibiotic resistance determinant in enterococci and staphylococci (PMID 10021417).
  forward direction; rate law Michaelis-Menten; recombinant; pH 7; concentration(unknown compound) 0.0008 mg/ml, Km(Sisomicin) 6.5e-06 ± 1.2e-06 M, concentration(Acetyl-CoA) 0.0001 M, kcat 2.92 ± 0.31 s^-1, kcat/Km(Sisomicin) 4.5e+05 M^-1 s^-1

Reaction: Acetyl-CoA + Sisomicin <-> Coenzyme A + N6'-Acetylsisomicin (SABIO-RK)